# BCR-ABL (p210 fusion protein)-GRB2-SOS1 complex

Organism: Homo sapiens

## Subunits
BCR/ABL p210 fusion protein (BCR/ABL fusion, UniProt A1Z199)
Growth factor receptor-bound protein 2 (GRB2, UniProt P62993). Isoform GRB3-3 does not bind to phosphorylated epidermal growth factor receptor (EGFR) but inhibits EGF-induced transactivation of a RAS-responsive element. Isoform GRB3-3 acts as a dominant negative protein over GRB2 and by suppressing proliferative signals, may trigger active programmed cell death
Son of sevenless homolog 1 (SOS1, UniProt Q07889). Promotes the exchange of Ras-bound GDP by GTP